A drug

[Properties]
  Formula: C19H30O5
  Exact mass: 338.2093
  Mol weight: 338.44

[Efficacy]
  Insecticide (veterinary)

Name of this drug: Piperonyl butoxide (BAN)
KEGG drug D08383
Also called: Para Pio (TN); Rid Mousse (TN)

[Comment]
  veterinary medicine
  Same as: C18880

[Cross-references]
  CAS: 51-03-6
  PubChem: 96025069
  LigandBox: D08383
